Transcription factor: EMX2 (empty spiracles homeobox 2)
Organism: Homo sapiens
Source: CollecTRI
Content: signed transcription factor to target gene interactions collected from curated and text-mined resources

Repressed targets (3):
- EGFR (epidermal growth factor receptor): GEREDB; PMID 20962046
- PCNA (proliferating cell nuclear antigen): ExTRI, GEREDB; PMID 15994197
- SOX2 (SRY-box transcription factor 2): ExTRI, NTNU curated; PMID 22495934

Targets with no sign in the literature, counted as activated by default (7):
- EMX2 (empty spiracles homeobox 2): ExTRI; PMID 12070081, 20697358, 21757506, 23029345
- FBN1 (fibrillin 1): ExTRI; PMID 18407260
- FGF8 (fibroblast growth factor 8): ExTRI; PMID 17509151
- RASSF1 (Ras association domain family member 1): ExTRI; PMID 17029216
- SP8 (Sp8 transcription factor): ExTRI; PMID 17509151
- WNT1 (Wnt family member 1): ExTRI; PMID 12668639
- WNT2 (Wnt family member 2): ExTRI; PMID 12070081
